PRDM4: pathway-derived functional interactions
Reactome functional interaction network. Organism: Homo sapiens.

- PRDM4 is acted on by [activation, same complex, shared input] NGF, NGFR.
- PRDM4 is acted on by [activation] SORT1.
- PRDM4 is functionally linked, without direction, to [same complex, shared input] HDAC1, HDAC2, HDAC3.